CLASP2 (cytoplasmic linker associated protein 2)
Signalling relations curated in SPIKE. Organism: Homo sapiens.

Upstream: ATM regulates (effect not stated) CLASP2 by phosphorylation. Shelly [Matsuoka 2007, PMID 17525332]
Interacts with: BRF2 (Y2H) [PMID 17145710]; YWHAG (Y2H) [PMID 17145710]; SMYD2 (IP) [PMID 17353931]; ATG12 (Y2H) [PMID 17145710]; LXN (IP) [PMID 17353931]